MNXR191551: reaction in the MetaNetX namespace

Reaction: FMNH2 + 2 N(omega)-hydroxy-L-arginine + 2 O2 = 2 nitric oxide + FMN + 2 L-citrulline + 2 H2O
Mass and charge balanced.

The same reaction in each source database:
- MetaCyc RXN-13567: 2 Nomega-hydroxy-L-arginine + a reduced flavodoxin + 2 dioxygen => 2 L-citrulline + 2 nitric oxide + an oxidized flavodoxin + 2 H2O + 2 H+
